Drug: Atoltivimab (USAN)
KEGG drug D11468

Properties
Formula: C6448H9954N1726O2002S44
Exact mass: 145005.7863
Mol weight: 145095.33
Type: Peptide Monoclonal antibody
Sequence: (Heavy chain) QVQLVESGGG VVQPGRSLRL SCAASGFTFN NYGMHWVRQA PGMGLEWVAV IWHDGSDKYY ADSVKGRFTI SRDNSKNTLY LQMNSLRAED TAVYYCARNW NLFDYWGQGT LVTVSSASTK GPSVFPLAPS SKSTSGGTAA LGCLVKDYFP EPVTVSWNSG ALTSGVHTFP AVLQSSGLYS LSSVVTVPSS SLGTQTYICN VNHKPSNTKV DKKVEPKSCD KTHTCPPCPA PELLGGPSVF LFPPKPKDTL MISRTPEVTC VVVDVSHEDP EVKFNWYVDG VEVHNAKTKP REEQYNSTYR VVSVLTVLHQ DWLNGKEYKC KVSNKALPAP IEKTISKAKG QPREPQVYTL PPSRDELTKN QVSLTCLVKG FYPSDIAVEW ESNGQPENNY KTTPPVLDSD GSFFLYSKLT VDKSRWQQGN VFSCSVMHEA LHNHYTQKSL SLSPGK (Light chain) DIQMTQSPSS LSASVGDRIT ITCRASQSIS TYLHWYQQKP GKAPKLLIYA ASTLQSGVPS RFSGSGSGTD FTLTISSLQP EDFATYYCQQ SFSTPPINFG QGTKLEIKRT VAAPSVFIFP PSDEQLKSGT ASVVCLLNNF YPREAKVQWK VDNALQSGNS QESVTEQDSK DSTYSLSSTL TLSKADYEKH KVYACEVTHQ GLSSPVTKSF NRGEC (Disulfide bridge: H22-H96, H143-H199, H219-L215, H225-H'225, H228-H'228, H260-H320, H366-H424, H'22-H'96, H'143-H'199, H'219-L'215, H'260-H'320, H'366-H'424, L23-L88, L135-L195, L'23-L'88, L'135-L'195)

Efficacy
Antiviral

Targets
Zaire ebolavirus glycoprotein

Pathways of the targets
Viral genome structure (ko03230)

Classification
Antimicrobials > Antivirals > Entry, fusion or uncoating inhibitor > Ebolavirus glycoprotein

Comment
Product (mixture): D11922<US>

Cross-references
CAS: 2135632-29-8
PubChem: 384585444
